Curated chemical-gene interactions, Comparative Toxicogenomics Database
Organism: Mus musculus

Effects on cell and tissue processes:
- [Arsenic affects indole metabolic process] which results in increased abundance of the compound, in Serum (PMID 37888683)
- GW 4064 inhibits the reaction [[Arsenic affects indole metabolic process] which results in increased abundance of the compound], in Serum (PMID 37888683)

Compound: 2-oxindole-3-acetic acid (MeSH C003013)
